VEGF/VEGFR signaling controls angiogenesis and vascular permeability
Vascular endothelial growth factor signaling in health and disease: from molecular mechanisms to therapeutic perspectives. Chunsik Lee, et al. Signal Transduct Target Ther. 2025;10(NA). PMC12086256, F8

VEGF/VEGFR signaling controls angiogenesis and vascular permeability. a Role of VEGF/VEGFR signaling pathway in angiogenesis. (1) The vascular stability of quiescent microvessels covered by pericytes and basement membrane (BM) is maintained by non-VEGF/VEGFR signaling pathways such as Ang/TIE signaling. (2) Upon VEGF ligand stimulation, the BM degrades and releases bio-unavailable VEGF ligands. Endothelial cells (ECs) lose structural support and key adhesion molecules such as VE-cadherin and undergo tip cell selection. (3) VEGF signaling strongly induces the tip cell phenotype and metabolic characteristics, providing guidance cue for tip cells, whereas VEGFR2 and VEGFR3 are highly expressed in tip cells. Tip cells inhibit VEGFR2 and VEGFR3 and increase VEGFR1 and sVEGFR1 in stalk cells. VEGF supports perpendicular proliferation of stalk cells and lumen formation. (4) Tip cells recognize each other and induce sprout anastomosis. sVEGFR1, possibly produced by macrophages, regulates this process. VEGF negatively regulates vessel maturation. b Role of VEGF/VEGFR signaling in vascular permeability. The vascular permeability of quiescent microvessels is maintained by pores in ECs, glycocalyx, and EC junctions. VEGFR2 Y949 phosphosite in mice downregulates VE-cadherin via SRC. VEGFR2 also promotes nitric oxide (NO) production to reduce the expression of adhesion molecules required for paracellular permeability. VEGF has also been shown to stimulate vesicovacuolar organelles (VVO) and fenestrae formation for transcellular permeability. However, whether the glycocalyx can be cleaved by VEGF stimulation is not fully understood. Created in BioRendender.com

Automatic matches of the figure's words to Homo sapiens gene names (unchecked): PC, CDH5, SRC
